phosphomannomutase (Phosphomannomutase/phosphoglucomutase, algC, UniProt Q02E40)

Organism: Pseudomonas aeruginosa UCBPP-PA14
EC: 5.4.2.2; 5.4.2.8

Function:
Highly reversible phosphoryltransferase. The phosphomannomutase activity produces a precursor for alginate polymerization, the alginate layer causes a mucoid phenotype and provides a protective barrier against host immune defenses and antibiotics. Also involved in core lipopolysaccaride (LPS) biosynthesis due to its phosphoglucomutase activity. Essential for rhamnolipid production, an exoproduct correlated with pathogenicity. Required for biofilm production. The reaction proceeds via 2 processive phosphoryl transferase reactions; first from enzyme-phospho-Ser-108 to the substrate (generating a bisphosphorylated substrate intermediate and a dephosphorylated enzyme), a 180 degree rotation of the intermediate (probably aided by movement of domain 4), and subsequent transfer of phosphate back to the enzyme.